Xk (MGI:MGI:103569)
Organism: Mus musculus
Type: Gene Ontology causal activity model

Annotated activities:
- Xk acts causally upstream of or within intracellular calcium ion homeostasis (occurs in erythrocyte) [PMID 23122227]
- Xk acts causally upstream of or within regulation of axon diameter (occurs in sciatic nerve) [PMID 24405768]
- Xk acts causally upstream of or within intracellular magnesium ion homeostasis (occurs in erythrocyte) [PMID 23122227]
- Xk acts causally upstream of or within regulation of cell size (occurs in erythrocyte) [PMID 23122227]
- Xk acts causally upstream of or within myelination (occurs in sciatic nerve) [PMID 24405768]
- Xk acts causally upstream of or within myelination (occurs in spinal cord ventral horn) [PMID 24405768]
- Xk acts causally upstream of or within skeletal muscle fiber development [PMID 24405768]